Pathway: L-histidine degradation into L-glutamate
Organism: Staphylococcus aureus (strain COL)

Class: Amino-acid degradation

Sub-pathway: N-formimidoyl-L-glutamate from L-histidine
Step 1 of 3: Histidine ammonia-lyase, gene hutH (SACOL0008), UniProt Q5HJY8, EC 4.3.1.3
  L-histidine = trans-urocanate + NH4(+) [RHEA:21232]
  Location: Cytoplasm
  Evidence for the pathway: by sequence model
Step 2 of 3: Urocanate hydratase, gene hutU (SACOL2324), UniProt Q5HDM6, EC 4.2.1.49
  4-imidazolone-5-propanoate = trans-urocanate + H2O [RHEA:13101]
  Cofactors: NAD(+)
  Location: Cytoplasm
  Function: Catalyzes the conversion of urocanate to 4-imidazolone-5-propionate.
  Evidence for the pathway: by sequence model
Step 3 of 3: Imidazolonepropionase, gene hutI (SACOL2323), UniProt Q5HDM7, EC 3.5.2.7
  4-imidazolone-5-propanoate + H2O = N-formimidoyl-L-glutamate [RHEA:23660]
  Cofactors: Zn(2+), Fe(3+)
  Location: Cytoplasm
  Function: Catalyzes the hydrolytic cleavage of the carbon-nitrogen bond in imidazolone-5-propanoate to yield N-formimidoyl-L-glutamate. It is the third step in the universal histidine degradation pathway.
  Evidence for the pathway: by sequence model

Sub-pathway: L-glutamate from N-formimidoyl-L-glutamate (hydrolase route)
Step 1 of 1: Formimidoylglutamase, gene hutG (SACOL2327), UniProt Q5HDM3, EC 3.5.3.8
  N-formimidoyl-L-glutamate + H2O = formamide + L-glutamate [RHEA:22492]
  Cofactors: Mn(2+)
  Function: Catalyzes the conversion of N-formimidoyl-L-glutamate to L-glutamate and formamide.
  Evidence for the pathway: by sequence model
